PSMC3IP (Homo sapiens): relations recorded in Comparative Toxicogenomics Database
Pathway Commons computed the links between genes from records about chemicals. Many just mean that two genes share a chemical or a treatment in the cited papers.

PSMC3IP has its expression controlled by PIK3CA [PMID 20453058].
PSMC3IP is affected by (S)-colchicine [PMID 24211769]; 2,3,7,8-tetrachlorodibenzodioxine [PMID 21570461, 22574217]; 2-palmitoylglycerol [PMID 37199045]; Dasatinib [PMID 20579391]; Lasiocarpine [PMID 32234424]; N(alpha)-methyl-L-tryptophan [PMID 31054353]; Resveratrol [PMID 19167446]; adenine [PMID 24211769]; aflatoxin B1 [PMID 22100608]; all-trans-retinoic acid [PMID 33167477]; aristolochic acid A [PMID 33212167]; benzo[a]pyrene [PMID 22228805, 22316170, 32234424]; benzo[a]pyrene diol epoxide I [PMID 19150397]; bisphenol A [PMID 29275510, 30816183, 32528016]; calcitriol [PMID 21592394]; cisplatin [PMID 24211769, 27594783]; copper(II) sulfate [PMID 19549813]; coumestrol [PMID 19167446]; cyclosporin A [PMID 25562108]; dioxygen [PMID 26516004]; ethyl methanesulfonate [PMID 23649840]; formaldehyde [PMID 23649840]; hexadecanoic acid [PMID 17658692]; lucanthone [PMID 21148553]; methyl methanesulfonate [PMID 23649840].
PSMC3IP is affected by methylmercury chloride [PMID 23179753, 27188386]; mitomycin C [PMID 24211769]; niclosamide [PMID 36318118]; phenobarbital [PMID 19159669, 23091169]; piroxicam [PMID 21858171]; quercetin [PMID 21632981]; rifampicin [PMID 24552687]; silicon dioxide [PMID 25895662]; sodium arsenite [PMID 28595984, 29361514, 34032870]; sunitinib [PMID 31533062]; testosterone [PMID 21592394]; valproic acid [PMID 20421339, 25979313].